Enzyme: Transferred to 2.4.3.2
EC 2.4.99.2
Class: Transferases > Glycosyltransferases > Transferring other glycosyl groups

[Reactions in KEGG]
  CMP-N-acetylneuraminate + D-Galactosyl-N-acetyl-D-galactosaminyl-(N-acetylneuraminyl)-D-galactosyl-D-glucosylceramide <=> CMP + N-Acetylneuraminyl-D-galactosyl-N-acetyl-D-galactosaminyl-(N-acetylneuraminyl)-D-galactosyl-D-glucosylceramide (R04648)
  CMP-N-acetylneuraminate + GM1 <=> CMP + GD1a (R05942)

[Comment]
  Transferred entry: beta-D-galactosyl-(1->3)-N-acetyl-beta-D-galactosaminide alpha-2,3-sialyltransferase. Now EC 2.4.3.2, beta-D-galactosyl-(1->3)-N-acetyl-beta-D-galactosaminide alpha-2,3-sialyltransferase

[History]
  EC 2.4.99.2 created 1976, modified 1986, deleted 2022
